Organism: Escherichia coli K-12 MG1655
EC: 5.3.1.6
General function: Involved in ribose-5-phosphate isomerase activity
Specific function: D-ribose 5-phosphate = D-ribulose 5-phosphate

Pathways:
Carbon fixation in photosynthetic organisms (ec00710); Fructose and mannose metabolism (ec00051); Metabolic pathways (eco01100); Microbial metabolism in diverse environments (ec01120); Pentose phosphate pathway (ec00030)

Reactions:
D-Ribose-5-phosphate => D-Ribulose 5-phosphate (PMID 22102590)
D-Ribose-5-phosphate <=> D-Ribulose 5-phosphate

Metabolites:
D-Ribose-5-phosphate; D-Ribulose 5-phosphate

Gene Ontology:
Function: catalytic activity; intramolecular oxidoreductase activity; intramolecular oxidoreductase activity, interconverting aldoses and ketoses; isomerase activity; ribose-5-phosphate isomerase activity
Process: alcohol metabolic process; metabolic process; monosaccharide metabolic process; pentose metabolic process; pentose-phosphate shunt, non-oxidative branch; small molecule metabolic process

References:
PMID 9278503, PMID 16738553, PMID 8366047, PMID 9298646, PMID 1917830, PMID 9600841

Protein: Ribose-5-phosphate isomerase A (rpiA, b2914, UniProt P0A7Z0); also called Phosphoriboisomerase A, PRI